Pathway figure: PI3K signalling pathway: The phosphatidylinositol 3-kinase (PI3K) signalling pathway begins with PI3K activation by receptor tyrosine kinases after growth factors or insulin stimulation
Paper: Protein Kinases and Phosphatases in the Control of Cell Fate. Angela Bononi, et al. Enzyme Res. 2011;2011:329098. PMC3166778, F1
Candidate Homo sapiens genes, from OCR of the figure and alias matching: PTEN, TSC2, BAD, BAX, MDM2, ATG13

Caption: PI3K signalling pathway: The phosphatidylinositol 3-kinase (PI3K) signalling pathway begins with PI3K activation by receptor tyrosine kinases after growth factors or insulin stimulation. PI3K activity phosphorylates and converts the lipid second messenger phosphatidylinositol 4,5-bisphosphate (PIP2—indicated by red phosphoinositide) into phosphatidylinositol 3,4,5-triphosphate (PIP3—indicated by green phosphoinositide), with consequent double phosphorylation/activation of Akt kinase. Akt promotes cell proliferation and survival by phosphorylation/inhibition of several proapoptotic targets (hold by the red dotted line), or by activation of mTOR complex 1, an important regulator of several processes, such as autophagy, angiogenesis and protein synthesis. Protein phosphatase 2a (PP2a) family members are able to dephosphorylate/inhibit Akt, favouring apoptosis also by direct dephosphorylation of Bcl-2. The tumour suppressor phosphatase PTEN negatively regulates PI3K signalling by dephosphorylating PIP3, converting it back to PIP2. A mono-uniquitinated/active form of PTEN is able to translocate into the nucleus, promoting DNA repair, cell cycle arrest and chromosome stability.
